PACSIN2 (protein kinase C and casein kinase substrate in neurons 2)
Signalling relations curated in SPIKE. Organism: Homo sapiens.

- Interacts with: PACSIN2 (Y2H) [PMID 16189514]; PACSIN2 (Y2H) [PMID 16189514]; PACSIN1 (IP) [PMID 16189514]